CD44: innate immunity interactions
Curated in InnateDB. Organism: Homo sapiens.

- CD44 interacts with BMPR2 (physical association). coimmunoprecipitation, osteoblast, femur, PMID 20206131
- CD44 interacts with CEBPB (physical association; CD44 dna). electrophoretic mobility supershift assay, melanocyte, PMID 20357818
- CD44 interacts with EGR1 (physical association; EGR1 dna, CD44 dna). electrophoretic mobility supershift assay, melanocyte, PMID 20357818
- CD44 interacts with RELA (physical association; CD44 dna). electrophoretic mobility supershift assay, melanocyte, PMID 20357818; chromatin immunoprecipitation assay, lymphoma cell line, PMID 12208876
- CD44 physically interacts with TLR2 (physical interaction). anti tag coimmunoprecipitation, kidney cell line, PMID 18322236
- Complex of 3 interactors (physical association). anti bait coimmunoprecipitation, epithelial cell, breast adenocarcinoma cell line, PMID 15090545
- Complex of 4 interactors (physical association). anti bait coimmunoprecipitation, epithelial cell, breast adenocarcinoma cell line, PMID 15090545
- LGALS9 interacts with CD44 (physical association). coimmunoprecipitation, osteoblast, femur, PMID 20206131
- SATB2 interacts with CD44 (physical association; CD44 dna). chromatin immunoprecipitation assay, epithelial cell, colorectal adenocarcinoma cell line, PMID 27784965
- VCAN interacts with CD44 (physical association). solid phase assay, epithelial cell, renal cell carcinoma cell line, PMID 10950950